Cyclin-dependent kinase 2-interacting protein (gene CINP, UniProt Q9BW66, HMDBP11548, locus 14q32.31); also called CDK2-interacting protein

Organism: Homo sapiens
Type: enzyme
Location: Nucleus
General function: Involved in cell cycle
Specific function: Interacts with the components of the replication complex and 2 kinases, CDK2 and CDC7, thereby providing a functional and physical link between CDK2 and CDC7 during firing of the origins of replication. Regulates ATR-mediated checkpoint signaling

Associated metabolites:
Docosanoyl-CoA; 3-hydroxyoctadecanoyl-CoA

References:
PMID 14702039, PMID 15489334, PMID 19413330, PMID 16959974, PMID 16082200, PMID 19889979